Organism: Arabidopsis thaliana
Source: AraCyc 15.0

Reactions in order:
1. aldehydo-D-ribose 5-phosphate + D-glyceraldehyde 3-phosphate + L-glutamine => H+ + pyridoxal 5'-phosphate + L-glutamate + phosphate + 3 H2O (EC 4.3.3.6)
   enzyme: pyridoxal 5'-phosphate synthase (glutamine hydrolyzing), encoded by AT5G01410.1, AT2G38230.1, AT3G16050.1, AT2G38210.1; evidence: computational
   enzyme: pyridoxal 5'-phosphate synthase complex, encoded by PDX2 (AT5G60540.1) + AT2G38230.1; Km L-glutamine 1920 µM; evidence: experimental, PMID 16157873, 17468224

Genes (5): RSR4, PDX1.1, PDX1.2, PDX2, PDX1L4

Pathway name: pyridoxal 5'-phosphate biosynthesis II

Identifier: PWY-6466
Synonyms: vitamin B6 biosynthesis
Pathway class: Vitamin B6 Biosynthesis
Linked pathways: D-glyceraldehyde 3-phosphate -> Glycolysis; D-ribose 5-phosphate -> pentose phosphate pathway (non-oxidative branch); L-glutamine -> L-glutamine biosynthesis I
Evidence: experimental
References: PMID 15771487, 16157873

Summary:
Pyridoxal-5'-phosphate (PLP, vitamin B6) is an essential cofactor in all living systems [PMID 7748903]. It plays an important role in amino acid and carbohydrate metabolism and has also been implicated in singlet oxygen resistance [PMID 11701851]. 

Some anaerobic bacteria, such as E. coli, synthsize pyridoxal 5'-phosphate from D-erythrose-4-phosphate and 1-deoxy-D-xylulose 5-phosphate in a multistep pathway, as described in pyridoxal 5'-phosphate biosynthesis I. However, most bacteria, as well as archaebacteria, fungi, and plants synthesize PLP in a single complex reaction, as described in here. 

The reaction is catalyzed by the pyridoxal 5'-phosphate synthase complex, a dimeric complex that includes two different subunits [PMID 16030023]. The glutamine hydrolase subunit (encoded by pdxT) catalyzes the hydrolysis of L-glutamine, producing L-glutamate and ammonia [PMID 14585832]. The ammonia is not released from the enzyme - instead, it is channeled to the active site of the synthase subunit (pdxS) by a 100Å tunnel.

The synthase subunit (Pdx1, pdxS) condenses the ammonium with D-ribose-5-phosphate and D-glyceraldehyde-3-phosphate in a complex series of reactions and produces pyridoxal 5'-phosphate [PMID 18271580].

The purified proteins have been used in vitro in a reconstituted system [PMID 15771487], and a detailed model for the enzyme's mechanism has been suggested [PMID 17189272, 18271580, 18260082, 18516049].
